Pcdh15 (MGI:MGI:1891428)
Organism: Mus musculus
Type: Gene Ontology causal activity model

Annotated activities:
- Pcdh15 acts causally upstream of or within inner ear receptor cell stereocilium organization (occurs in organ of Corti) [PMID 18339676]
- Pcdh15 acts causally upstream of or within detection of mechanical stimulus involved in equilibrioception [PMID 16481439]
- Pcdh15 acts causally upstream of or within inner ear auditory receptor cell differentiation [PMID 16481439]
- Pcdh15 acts causally upstream of or within auditory receptor cell stereocilium organization (occurs in cochlear inner hair cell; occurs in organ of Corti) [PMID 10978835, PMID 11124469]
- Pcdh15 acts causally upstream of or within auditory receptor cell stereocilium organization (occurs in cochlear outer hair cell; occurs in organ of Corti) [PMID 10978835, PMID 16887306]
- Pcdh15 acts causally upstream of or within auditory receptor cell stereocilium organization (occurs in organ of Corti; occurs in cochlear outer hair cell) [PMID 11124469]
- Pcdh15 acts causally upstream of or within morphogenesis of an epithelium [PMID 11138007]
- Pcdh15 acts causally upstream of or within detection of mechanical stimulus involved in sensory perception of sound (occurs in cochlear outer hair cell; occurs in cochlea) [PMID 21427143]
- Pcdh15 acts causally upstream of or within locomotory behavior [PMID 10430593]
- Pcdh15 acts causally upstream of or within adult locomotory behavior [MGI:MGI:76231]
- Pcdh15 acts causally upstream of or within non-motile cilium assembly [PMID 16481439]
- Pcdh15 acts causally upstream of or within auditory receptor cell stereocilium organization (occurs in cochlear duct; occurs in auditory hair cell) [PMID 23217710]
- Pcdh15 acts causally upstream of or within multicellular organism growth [PMID 10978835]
- Pcdh15 acts causally upstream of or within actin filament organization (occurs in organ of Corti; occurs in cochlear outer hair cell) [PMID 11124469]
- Pcdh15 acts causally upstream of or within inner ear development (results in development of organ of Corti) [PMID 10978835]
- Pcdh15 acts causally upstream of or within sensory perception of sound [GO_REF:0000008]
- Pcdh15 acts causally upstream of or within righting reflex [PMID 10978835]
- Pcdh15 acts causally upstream of or within startle response [PMID 15811708]
- Pcdh15 acts causally upstream of or within adult walking behavior [PMID 11124469]
- Pcdh15 acts causally upstream of or within detection of mechanical stimulus involved in sensory perception of sound (occurs in cochlear outer hair cell; occurs in organ of Corti) [PMID 16481439]
- Pcdh15 acts causally upstream of or within actin filament organization (occurs in macula of utricle; occurs in vestibular hair cell) [PMID 11124469]
- Pcdh15 acts causally upstream of or within visual perception [PMID 16799054]
- Pcdh15 acts causally upstream of or within actin filament organization (occurs in organ of Corti; occurs in cochlear inner hair cell) [PMID 11124469]
- Pcdh15 acts causally upstream of or within actin filament bundle assembly (occurs in cochlear outer hair cell; occurs in cochlea; occurs in actin filament bundle of stereocilium) [PMID 21427143]
- Pcdh15 acts causally upstream of or within detection of mechanical stimulus involved in sensory perception of sound (occurs in organ of Corti; occurs in cochlear inner hair cell) [PMID 16481439]
- Pcdh15 has protein binding; input Lhfpl5 [PMID 23217710]
- Pcdh15 has protein binding; input Myo7a [PMID 16481439]
- Pcdh15 has protein binding; input Ush1c [PMID 15590703]
Other statements:
- Pcdh15 (located in cytoplasm) [PMID 16481439]
- Pcdh15 (located in membrane) [PMID 11138007]
- Pcdh15 (located in photoreceptor outer segment) [PMID 14570705]
- Pcdh15 (located in plasma membrane) [PMID 23217710]
- Pcdh15 (located in stereocilium bundle (part of cochlear outer hair cell)) [PMID 21427143]
- actin filament organization (occurs in macula of utricle) [PMID 11124469]
- actin filament organization (occurs in organ of Corti) [PMID 11124469]
- auditory receptor cell stereocilium organization (occurs in organ of Corti) [PMID 11124469]
- auditory receptor cell stereocilium organization (occurs in organ of Corti) [PMID 15537665]